Relations of Homo sapiens HUNK in HumanCyc, through Pathway Commons
These relations were computed from reaction records, so a cited paper may support only one of the underlying steps.

HUNK catalyses a step that follows the step catalysed by OGA [PMID 10662544, 11788610].